Category: Eukaryotic ribosomal protein eL8
Organism: Homo sapiens
Source: UniProt family, family

Members (4):
- NHP2, RPL7A, RPP38, SNU13